# mmu-miR-764-3p

Organism: Mus musculus
Source: miRTarBase
Content: experimentally tested microRNA to target interactions; genes are those of the organism named

Repressed targets with strong evidence (1):
- Nr5a1 (nuclear receptor subfamily 5, group A, member 1): Luciferase reporter assay, qRT-PCR, Western blot (site GGCAGGGAUGCCACUGCCTCCAA, GGCAGGGAUGCCACUGCCTGGTA); PMID 26676955

Weak evidence from HITS-CLIP, PMID 21258322 (11):
Akap5 Coa5 Csrnp2 Dennd6a Dync1li2 Gla Gpr157 Il17rd Slc25a39 Svopl Zmat3

Weak evidence from HITS-CLIP, PMID 23142080 (1):
Capzb

Weak evidence from HITS-CLIP, PMID 23597149 (1):
- Slc26a1 (solute carrier family 26 (sulfate transporter), member 1)

Weak evidence from HITS-CLIP, PMID 25083871 (1):
- Ggcx (gamma-glutamyl carboxylase)
